Ubiquinone biosynthesis in Psychrobacter sp. (strain PRwf-1)

Class: Cofactor biosynthesis

Member: 3-demethoxyubiquinol 3-hydroxylase, gene coq7 (PsycPRwf_0926), UniProt A5WDY5, EC 1.14.99.60
  a 5-methoxy-2-methyl-3-(all-trans-polyprenyl)benzene-1,4-diol + AH2 + O2 = a 3-demethylubiquinol + A + H2O [RHEA:50908]
  Cofactors: Fe cation
  Location: Cell membrane; Peripheral membrane protein
  Function: Catalyzes the hydroxylation of 2-nonaprenyl-3-methyl-6-methoxy-1,4-benzoquinol during ubiquinone biosynthesis.
  Evidence for the pathway: by sequence model
